HTR3A: pathway-derived functional interactions
Reactome functional interaction network. Organism: Homo sapiens.

- HTR3A is functionally linked, without direction, to [same complex] HTR3B, HTR3C, HTR3D, HTR3E.